DDT (cpd02815) in ModelSEED biochemistry

formula C14H9Cl5, charge 0, mass 352.0; SMILES Clc1ccc(C(c2ccc(Cl)cc2)C(Cl)(Cl)Cl)cc1; InChIKey YVGGHNCTFXOJCH-UHFFFAOYSA-N

Synonyms: 1,1'-(2,2,2-trichloroethylidene)bis[4-chlorobenzene]; 1,1,1-Trichloro-2,2-bis(4-chlorophenyl)ethane; 1,1,1-Trichloro-2,2-bis-(4'-chlorophenyl)ethane; 1,1,1-trichloro-2,2-bis(4-chlorophenyl)ethane; 1,1-bis(4-chlorophenyl)-2,2,2-trichloroethane; 1-chloro-4-[2,2,2-trichloro-1-(4-chlorophenyl)ethyl]benzene; 4,4'-DDT; Clofenotane

KEGG C04623; MetaCyc CPD-43; ChEBI 16130

Consumed in:
- DDT <=> H+ + Cl- + DDE (rxn03116, EC 4.5.1.1)
- H+ + DDT <=> Cl- + DDD (rxn03773)
- O2 + 2 H+ + DDT => cis-2,3-Dihydrodiol DDT (rxn03785, EC 1.14.99.-)
- O2 + DDT + AH2 <=> cis-2,3-Dihydrodiol DDT + A (rxn06892)